# BRIP1 (BRCA1 interacting DNA helicase 1)

Organism: Homo sapiens
Source: OmniPath curated transcription factor targets

Targets, with the resources that list them (2):
- BARD1 (BRCA1 associated RING domain 1): TRRUST; PMID 20451671
- MLH1 (mutL homolog 1): TRRUST; PMID 24351291
